Relations between molecules in a Saccharomyces cerevisiae pathway from KEGG.
The pairs below are inferred automatically from reactions and complexes. Any citations are for those, not for the pair itself.

apoprotein is used to produce Protein N6-(lipoyl)lysine, adenosine 5'-monophosphate, holo-[acyl-carrier protein].
adenosine 5'-monophosphate is used to produce apoprotein, lipoyl-AMP.
holo-[acyl-carrier protein] is used to produce Lipoyl-[acp], apoprotein.
Lipoate is used to produce lipoyl-AMP.
lipoyl-AMP is used to produce ATP, Lipoate, Protein N6-(lipoyl)lysine, adenosine 5'-monophosphate.
Protein N6-(lipoyl)lysine is used to produce Lipoyl-[acp], apoprotein, lipoyl-AMP.
Lipoyl-[acp] is used to produce Protein N6-(lipoyl)lysine, holo-[acyl-carrier protein].
apoprotein reacts with Lipoyl-[acp], lipoyl-AMP.
Each of adenosine 5'-monophosphate, holo-[acyl-carrier protein] reacts with Protein N6-(lipoyl)lysine.
diphosphoric acid reacts with lipoyl-AMP.

Genes (0): 
Small molecules (9): ATP; Lipoate; Lipoyl-[acp]; Protein N6-(lipoyl)lysine; adenosine 5'-monophosphate; apoprotein; diphosphoric acid; holo-[acyl-carrier protein]; lipoyl-AMP

Pathway: Lipoic acid metabolism
Linked maps: Fatty acid biosynthesis